EC 3.1.6.2: steryl-sulfatase (BRENDA) (part 3 of 5)
Reaction: 3beta-hydroxyandrost-5-en-17-one 3-sulfate + H2O = 3beta-hydroxyandrost-5-en-17-one + sulfate

Nakata, T.; Takashima, S.; Shiotsu, Y.; Murakata, C.; Ishida, H.; Akinaga, S.; Li, P.K.; Sasano, H.; Suzuki, T.; Saeki, T. Role of steroid sulfatase in local formation of estrogen in post-menopausal breast cancer patients (2003), J. Steroid Biochem. Mol. Biol., 86, 455-460.
Organisms: Homo sapiens
Natural substrates and products: biosynthesis of estrogens in breast tumor tissues of post-menopausal breast cancer patients, STS stimulates the growth and survival of estrogen-dependent breast tumors
Substrates and products: androstenediol sulfate + H2O -> androstenediol + sulfate; dehydroepiandrosterone sulfate + H2O -> dehydroepiandrosterone + sulfate; estrone 3-sulfate + H2O -> estrone + sulfate
Inhibitors (-): (p-O-sulfamoyl)-N-tetradecanoyl tyramine (non-estrogenic STS inhibitor, IC50: 56 nM/l, anti-cancer activity)
Source tissue: MCS-2 cell (the MCS-2 cell line is established by introduction of the human STS gene into estrogen-dependent human breast cancer MCF-7 cells, MCS-2 cells are transplanted into female nude mice)
Cloning: overexpression of STS gene in human breast cancer MCF-7 cells, i.e. MCS-2 cells, transplanted in female nude mice
Application: medicine (the expression of STS is an independent prognostic factor in breast cancer, STS is a new molecular target for the treatment of estrogen-dependent breast tumor post-selective estrogen receptor modulator and/or aromatase inhibitors); pharmacology (the non-estrogenic STS inhibitor (p-O-sulfamoyl)-N-tetradecanoyl tyramine has anti-cancer activity and should be a potent therapeutic agent for treatment of estrogen-dependent breast cancer)
Names used: STS

Walter, G.; Liebl, R.; von Angerer, E. 2-Phenylindole sulfamates: inhibitors of steroid sulfatase with antiproliferative activity in MCF-7 breast cancer cells (2004), J. Steroid Biochem. Mol. Biol., 88, 409-420.
Organisms: Homo sapiens
Natural substrates and products: estrone sulfate + H2O -> estrone + sulfate (natural substrate)
Substrates and products: estrone sulfate + H2O -> estrone + sulfate
Inhibitors (-): 2-phenylindole sulfamate (2-phenylindole sulfamates with lipophilic side chains in 1- or 5-position of the indole with IC50-values between 2 nM and 0.001 mM, irreversibly inhibits hydrolysis of estrone sulfate in MDA-MB 231 cells, inhibits gene activation in estrogen receptor-positive MCF-7 breast cancer cells in submicromolar concentrations and reduces cell proliferation with IC50 of 0.001 mM); estrone-3-O-sulfamate
IC50: 0.001 mM for 2-phenylindole sulfamate (2-phenylindole sulfamates with lipophilic side chains in 1- or 5-position of the indole with IC50-values between 2 nM and 0.001 mM, irreversibly inhibits hydrolysis of estrone sulfate in MDA-MB 231 cells, inhibits gene activation in estrogen receptor-posi)
Source tissue: MCF-7/2a cell (stably transfected breast cancer cells); MDA-MB-231 cell (mammary carcinoma cell line)
Application: medicine (2-phenylindole sulfamates with antiproliferative activity in breast cancer cells are devoid of estrogenic activity and have the potential for in vivo application as steroid sulfatase inhibitors in the treatment of hormone-dependent breast cancer)
Names used: estrone sulfatase

Yanaihara, A.; Yanaihara, T.; Toma, Y.; Shimizu, Y.; Saito, H.; Okai, T.; Higashiyama, T.; Osawa, Y. Localization and expression of steroid sulfatase in human fallopian tubes (2001), Steroids, 66, 87-91.
Organisms: Homo sapiens
Natural substrates and products: steroid sulfatase in the fallopian tube may be involved in controlling the local steroid environment, which appears to regulate aspects of the physiological reproductive function of the fallopian tube
Localisation: cytoplasm (of epithelial cells from fallopian tubes); microsome (membrane-bound)
Source tissue: epithelium (of fallopian tubes); fallopian tube (from 10 patients in follicular and early luteal phases during gynecological laparotomy, epithelium, expression pattern); enzyme staining and mRNA expression changes with the menstrual cycle
Names used: arylsufatase

Chander, S.K.; Purohit, A.; Woo, L.W.; Potter, B.V.; Reed, M.J. The role of steroid sulphatase in regulating the oestrogenicity of oestrogen sulphamates (2004), Biochem. Biophys. Res. Commun., 322, 217-222.
Organisms: Rattus norvegicus
Protein: ovarectomised animal
Natural substrates and products: enzyme is responsible for the removal of the sulfamoyl group from oestrogen sulfamates
Inhibitors (-): 667 COUMATE (i.e. 6-oxo-6,7,8,9,10,11-hexahydrocyclohepta(c)chromen-3-yl sulfamate, coadministation of oestrone sulfamate and 667 COUMATE completely blocks enzyme activity and completely abrogates the ability of oestrone sulfamate to stimulate uterine growth)
Application: medicine (administration of oestrone sulfamate to ovariectomised animal results in 3.5fold increase in the uterine weight. Coadministation of oestrone sulfamate and 667 COUMATE completely blocks enzyme activity and completely abrogates the ability of oestrone sulfamate to stimulate uterine growth)

Utsunomiya, H.; Ito, K.; Suzuki, T.; Kitamura, T.; Kaneko, C.; Nakata, T.; Niikura, H.; Okamura, K.; Yaegashi, N.; Sasano, H. Steroid sulfatase and estrogen sulfotransferase in human endometrial carcinoma (2004), Clin. Cancer Res., 10, 5850-5856.
Organisms: Homo sapiens
Protein: patients with endometrial carcinoma
Source tissue: carcinoma cell (patients with endometrial carcinoma)
Application: medicine (No significant correlation among the expression of enzymes involved in intratumoral estrogen expression in endometrial carcinoma tissue. No significant differences between steroid sulfatase, estrogen sulfotransfarase and estrogen receptor, progesterone receptor, Ki67, histologic grade, or clinical outcomes of the patients)

Yanaihara, A.; Otsuka, Y.; Iwasaki, S.; Okai, T.; Yanaihara, T. Strong expression of steroid sulfatase in human cumulus cells in patients with endometriosis (2005), Fertil. Steril., 84, 464-467.
Organisms: Homo sapiens
Protein: patients with endometriosis
Natural substrates and products: enzyme may be involved in the quality of eggs in patients with endometriosis
Localisation: cytoplasm
Source tissue: ovarian cumulus cell
Application: medicine (expression level of enzyme mRNA is significantly higher cumulus cells from patients with endometriosis than in control cumulus cells)

Hughes, P.J.; Steinmeyer, A.; Chandraratna, R.A.; Brown, G. 1alpha,25-dihydroxyvitamin D3 stimulates steroid sulphatase activity in HL60 by and NB4 acute myeloid leukaemia cell lines different receptor-mediated mechanisms (2005), J. Cell. Biochem., 94, 1175-1189.
Organisms: Homo sapiens
Activators (+): 1alpha,25-dihydroxyvitamin D3 (upregulation of enzyme activity. In HL-60 cell, stimulation is augmented by retinoid X-receptor agonists, blocked by retinoid X-receptor specific antagonists, and retinoic acid receptor specific agonists and antagonist have no effect. In NB-4 cell, upregulation is unaffected by the specific classical nuclear vitamin D receptor and retinoid X-receptor antagonists, but is blocked by a plasma-membrane associated vitamin D receptor antagonist and increases by plasma-membrane associated vitamin D receptor agonists)
Source tissue: HL-60 cell (acute myeloid leukaemia cell line); NB-4 cell (acute myeloid leukaemia cell line)

Sugawara, T.; Nomura, E.; Hoshi, N. Both N-terminal and C-terminal regions of steroid sulfatase are important for enzyme activity (2006), J. Endocrinol., 188, 365-374.
Organisms: Homo sapiens
Protein: expression in COS-1 cell
Variants: c-terminal truncation mutant using codons 1-559, no effects on protein synthesis and degradation, dominant negative effect on enzyme activity when coexisting with wild-type enzyme; Q560P (no effect of mutation on enzyme synthesis and degradation, dominant negative effect on enzyme activity when coexisting with wild-type enzyme)
Subunits: dimer (coprecipitation of mutant enzyme with FLAG-tagged enzyme)
Application: medicine (study on the effect of N-and C-terminal trucated enzyme mimicking enzyme deficiency in X-linked ichthyosis)

Horvath, A.; Nussbaumer, P.; Wolff, B.; Billich, A. 2-(1-adamantyl)-4-(thio)chromenone-6-carboxylic acids: potent reversible inhibitors of human steroid sulfatase (2004), J. Med. Chem., 47, 4268-4276.
Organisms: Homo sapiens
Protein: native enzyme and recombinant enzyme from CHO cells
Inhibitors (-): (2-(1-adamantyl)-4-oxo-4H-chromen-6-yl)(oxo)acetic acid; (2-(1-adamantyl)-4-oxo-4H-chromen-6-yl)acetic acid; 2-(1-adamantyl)-4-oxo-4H-chromen-6-yl sulfamate; 2-(1-adamantyl)-4-oxo-4H-chromene-6-carbaldehyde; 2-(1-adamantyl)-4-oxo-4H-chromene-6-carboxamide; 2-(1-adamantyl)-4-oxo-4H-chromene-6-carboxylic acid; 2-(1-adamantyl)-4-oxo-4H-thiochromen-6-yl sulfamate; 2-(1-adamantyl)-4-oxo-4H-thiochromene-6-carbonitrile; 2-(1-adamantyl)-4-oxo-4H-thiochromene-6-carboxylic acid; 2-(1-adamantyl)-6-(hydroxymethyl)-4H-chromen-4-one; 2-(1-adamantyl)-6-glycoloyl-4H-chromen-4-one; methyl 2-(1-adamantyl)-4-oxo-4H-chromene-6-carboxylate
Ki: 0.0005 mM for 2-(1-adamantyl)-4-oxo-4H-chromene-6-carboxylic acid; 0.00053 mM for 2-(1-adamantyl)-4-oxo-4H-thiochromene-6-carboxylic acid; 0.0022 mM for (2-(1-adamantyl)-4-oxo-4H-chromen-6-yl)(oxo)acetic acid; 0.0032 mM for 2-(1-adamantyl)-6-glycoloyl-4H-chromen-4-one; 0.02 mM for 2-(1-adamantyl)-4-oxo-4H-chromene-6-carbaldehyde (or above); 0.032 mM for 2-(1-adamantyl)-6-(hydroxymethyl)-4H-chromen-4-one; 0.05 mM for methyl 2-(1-adamantyl)-4-oxo-4H-chromene-6-carboxylate (or above); 0.05 mM for 2-(1-adamantyl)-4-oxo-4H-chromene-6-carboxamide (or above); 0.05 mM for (2-(1-adamantyl)-4-oxo-4H-chromen-6-yl)acetic acid (or above); 0.05 mM for 2-(1-adamantyl)-4-oxo-4H-thiochromene-6-carbonitrile (or above)

Kriz, L.; Bicikova, M.; Hill, M.; Hampl, R. Steroid sulfatase and sulfuryl transferase activity in monkey brain tissue (2005), Steroids, 70, 960-969.
Organisms: Macaca mulatta
Substrates and products: dehydroepiandrosterone 3-sulfate + H2O -> dehydroepiandrosterone + sulfate
Activators (+): not acivating: 0.1% Triton X-100
KM: 0.036 mM for dehydroepiandrosterone 3-sulfate (pH 7.4, 50°C)
Localisation: cytosol (low enzymic activity)
Source tissue: brain; cerebellar cortex (male, highest enzymic activity in cerebellum followed by cortex and subcortex, female, highest activity in cortex followed by subcortex and cerebellum); cerebellum (male, highest enzymic activity in cerebellum followed by cortex and subcortex, female, highest activity in cortex followed by subcortex and cerebellum); cerebral subcortex (male, highest enzymic activity in cerebellum followed by cortex and subcortex, female, highest activity in cortex followed by subcortex and cerebellum)
pH optimum: 7.4
Temperature optimum: 50 °C

Bhattacharyya, S.; Tobacman, J.K. Steroid sulfatase, arylsulfatases A and B, galactose-6-sulfatase, and iduronate sulfatase in mammary cells and effects of sulfated and non-sulfated estrogens on sulfatase activity (2007), J. Steroid Biochem. Mol. Biol., 103, 20-34.
Organisms: Homo sapiens
Source tissue: epithelium primary epithelial cell, highest activity of galacose 6-sulfatase and aryl sulfatase B of all the cell lines tested; HCC-1937 cell; MCF-10A cell; MCF-7 cell remarkably low activity of arylsulfatase A, arylsulfatase B, galacose 6-sulfatase and steryl sulfatase, but not iduronate 2-sulfatase; myoepithelium primary myoepithelial cell, highest activity of steryl sulfatase and aryl sulfatase B of all the cell lines tested; T-47D cell remarkably low activity of arylsulfatase A, arylsulfatase B, galacose 6-sulfatase and steryl sulfatase, but not iduronate 2-sulfatase

Nakamura, Y.; Suzuki, T.; Fukuda, T.; Ito, A.; Endo, M.; Moriya, T.; Arai, Y.; Sasano, H. Steroid sulfatase and estrogen sulfotransferase in human prostate cancer (2006), Prostate, 66, 1005-1012.
Organisms: Homo sapiens
Source tissue: prostate cancer cell (gene expression of both sulfotransferase and steroid sulfatase in all prostate cancer cell lines examined, accompanied by synthesis of estrone and estradiol. 85% of cell lines show immunoreactivity for steroid sulfatase)
Application: gene expression of both sulfotransferase and steroid sulfatase in all prostate cancer cell lines examined, accompanied by synthesis of estrone and estradiol. 85% of cell lines show immunoreactivity for steroid sulfatase

Ahmed, V.; Liu, Y.; Silvestro, C.; Taylor, S.D. Boronic acids as inhibitors of steroid sulfatase (2006), Bioorg. Med. Chem., 14, 8564-8573.
Organisms: Homo sapiens
Substrates and products: 4-methylumbelliferyl-6-O-sulfate + H2O -> 4-methylumbelliferone + sulfate
Inhibitors (-): 17alpha-benzyl-17beta-hydroxyestra-1,3,5-(10)-triene-3-boronic acid; 17alpha-benzyl-3,17beta-dihydroxyestra-1,3,5-(10)-triene; 2-t-butyl-4H-1-benzopyran-4-one-6-boronic acid; 2-tert-butyl-6-hydroxy-4H-chromen-4-one; 6-oxo-8,9,10,11-tetrahydro-7H-cylohepta-[c][1]benzopyran-boronic acid; estra-1,3,5-(10)-triene-17-one-3-boronic acid (competitive); estrone
Ki: 0.00025 mM for 17alpha-benzyl-3,17beta-dihydroxyestra-1,3,5-(10)-triene (30°C, pH 7.0); 0.00025 mM for 17alpha-benzyl-17beta-hydroxyestra-1,3,5-(10)-triene-3-boronic acid (30°C, pH 7.0); 0.0021 mM for estra-1,3,5-(10)-triene-17-one-3-boronic acid (30°C, pH 7.5); 0.0028 mM for estra-1,3,5-(10)-triene-17-one-3-boronic acid (30°C, pH 7.0); 0.0038 mM for estra-1,3,5-(10)-triene-17-one-3-boronic acid (30°C, pH 8.0); 0.0046 mM for 2-tert-butyl-6-hydroxy-4H-chromen-4-one (30°C, pH 7.0); 0.0068 mM for estra-1,3,5-(10)-triene-17-one-3-boronic acid (30°C, pH 8.8); 0.007 mM for estra-1,3,5-(10)-triene-17-one-3-boronic acid (30°C, pH 8.5); 0.063 mM for estrone (30°C, pH 7.0)
IC50: 0.086 mM for 2-t-butyl-4H-1-benzopyran-4-one-6-boronic acid (30°C, pH 7.0); 0.171 mM for 6-oxo-8,9,10,11-tetrahydro-7H-cylohepta-[c][1]benzopyran-boronic acid (30°C, pH 7.0)
Source tissue: placenta

Bochkareva, N.V.; Kondakova, I.V.; Kolomiets, L.A.; Muntyan, A.B.; Shevchenko, V.P.; Nagaev, I.Y.; Shevchenko, K.V.; Myasoedov, N.F.; Dorofeeva, N.N. Synthesis of highly tritium labeled steroids for evaluation of aromatase and steroidsulfatase activities in endometrial tumors (2006), Bull. Exp. Biol. Med., 142, 478-480.
Organisms: Homo sapiens
Source tissue: endometrial cell line (endometrial tumor, evaluation of aromatase and steryl-sulfatase activites using tritium-labeled steroids)
Application: analysis (method for the evaluation of aromatase and steryl-sulfatase activites in endometrial tumors using tritium-labeled steroids); medicine (method for the evaluation of aromatase and steryl-sulfatase activites in endometrial tumors using tritium-labeled steroids)

Valle, L.D.; Toffolo, V.; Nardi, A.; Fiore, C.; Bernante, P.; Di Liddo, R.; Parnigotto, P.P.; Colombo, L. Tissue-specific transcriptional initiation and activity of steroid sulfatase complementing dehydroepiandrosterone sulfate uptake and intracrine steroid activations in human adipose tissue (2006), J. Endocrinol., 190, 129-139.
Organisms: Homo sapiens
Protein: STS (P08842)
Natural substrates and products: dehydroepiandrosterone 3-sulfate + H2O -> dehydroepiandrosterone + sulfate (in adipose tissue, further concersion to bioactive androgens and estrogens)
Substrates and products: dehydroepiandrosterone 3-sulfate + H2O -> dehydroepiandrosterone + sulfate
Source tissue: adipose tissue (transcription is regulated by two promoters which differ from the prevalent placental one. Specific activity of adipose tissue enzyme is about 50-100 times lower than by placenta enzyme); placenta (specific activity of adipose tissue enzyme is about 50-100 times lower than by placenta enzyme)
Subunits: x * 64000, SDS-PAGE of enzymes from placenta and adipose tissue
Molecular weight: 64000 Da (x * 64000, SDS-PAGE of enzymes from placenta and adipose tissue)

Woo, L.W.; Bubert, C.; Sutcliffe, O.B.; Smith, A.; Chander, S.K.; Mahon, M.F.; Purohit, A.; Reed, M.J.; Potter, B.V. Dual aromatase-steroid sulfatase inhibitors (2007), J. Med. Chem., 50, 3540-3560.
Organisms: Homo sapiens, Rattus norvegicus
Inhibitors (-): sulfamic acid 2-bromo-4-[[(4-cyanophenyl)[1,2,4]triazol-4-ylamino]methyl]phenyl ester (dual aromatase-sulfatase inhibitor, IC50 value for aromatase 0.82 nM) [Homo sapiens]; sulfamic acid 2-bromo-4-[[(4-cyanophenyl)[1,2,4]triazol-4-ylamino]methyl]phenyl ester (dual aromatase-sulfatase inhibitor. Alomst complete inhibition of both aromates and sulfatase in pregnant mare's serum gonadotropin pretreated female rats 3 h after a single oral dose. No inhibition of aldosterone synthesis) [Rattus norvegicus]; sulfamic acid 5-[[(4-cyanophenyl)[1,2,4]triazol-4-ylamino]-methyl]-2-fluorophenyl ester (dual aromatase-sulfatase inhibitor, IC50 value for aromatase 0.77 nM) [Homo sapiens]; sulfamic acid 5-[[(4-cyanophenyl)[1,2,4]triazol-4-ylamino]-methyl]-2-fluorophenyl ester (dual aromatase-sulfatase inhibitor. Potent inhibition of both aromates and sulfatase in pregnant mare's serum gonadotropin pretreated female rats 3 h after a single oral dose) [Rattus norvegicus]
IC50: 0.000039 mM for sulfamic acid 2-bromo-4-[[(4-cyanophenyl)[1,2,4]triazol-4-ylamino]methyl]phenyl ester [Homo sapiens]; 0.00059 mM for sulfamic acid 5-[[(4-cyanophenyl)[1,2,4]triazol-4-ylamino]-methyl]-2-fluorophenyl ester [Homo sapiens]
Source tissue: JEG-3 cell [Homo sapiens]
Crystal structure: in complex with inhibitor sulfamic acid 2-bromo-4-[[(4-cyanophenyl)[1,2,4]triazol-4-ylamino]methyl]phenyl ester [Homo sapiens, Rattus norvegicus]

Selcer, K.W.; Difrancesca, H.M.; Chandra, A.B.; Li, P.K. Immunohistochemical analysis of steroid sulfatase in human tissues (2007), J. Steroid Biochem. Mol. Biol., 105, 115-123.
Organisms: Homo sapiens
Protein: STS (P08842)
Localisation: microsome
Source tissue: breast (moderate level of enzyme immunoreactivity); liver (strong positive immunostaining for enzyme); lymph node (strong positive immunostaining for enzyme); MCF-7 cell; MDA-MB-231 cell; ER+/ER+ breast cancer cells show strong leveles of enzyme immunoreactivity, ER-/ER- breast cancer cells show weak immunoreactivity; placenta (strong positive immunostaining for enzyme); skin (strong positive immunostaining for enzyme)
Subunits: x * 65000, SDS-PAGE
Molecular weight: 65000 Da (x * 65000, SDS-PAGE)

Zaichuk, T.; Ivancic, D.; Scholtens, D.; Schiller, C.; Khan, S.A. Tissue-specific transcripts of human steroid sulfatase are under control of estrogen signaling pathways in breast carcinoma (2007), J. Steroid Biochem. Mol. Biol., 105, 76-84.
Organisms: Homo sapiens
Source tissue: distinct expression patterns of enzyme in different tissues, due to at least four alternatively spliced transcripts. Estrogen receptor alpha is an essential regulator of transcription
Application: medicine (remarkably different expression of enzyme isoforms in estrogen receptor alpha-positive and -negative breast carcinomas. Estrogen receptor alpha is an essential regulator of transcription)

Falany, J.L.; Falany, C.N. Interactions of the human cytosolic sulfotransferases and steroid sulfatase in the metabolism of tibolone and raloxifene (2007), J. Steroid Biochem. Mol. Biol., 107, 202-210.
Organisms: Homo sapiens
Substrates and products: arzoxifene sulfate + H2O -> arzoxifene + sulfate (product of sulfotransferase reaction on arzoxifene used in hormone replacement therapy); no substrate: tibolone 17-sulfate; raloxifene sulfate + H2O -> raloxifene + sulfate (product of sulfotransferase reaction on raloxifene used in hormone replacement therapy, the benzothiophene sulfate is substrate, the 4'-phenolic sulfate is no substrate for enzyme)
Application: medicine (benzothiophene sulfates of raloxifene and arzoxifene used as hormone replacement therapeutic agents are hydrolyzed by the enzyme, whereas the raloxifene 4'-phenolic sulfate is resistant. Tissue specific expression of sulfotransferase isoforms and of steroid sulfatase can be important in the inactivation and regeneration of the active form of hormone replacement therapeutic agents)

Dalla Valle, L.; Toffolo, V.; Nardi, A.; Fiore, C.; Armanini, D.; Belvedere, P.; Colombo, L. The expression of the human steroid sulfatase-encoding gene is driven by alternative first exons (2007), J. Steroid Biochem. Mol. Biol., 107, 22-29.
Organisms: Homo sapiens
Protein: STS (P08842)
Source tissue: analysis of gene transcription in ten different tissues. Enzyme expression is driven by six different promoters giving rise to transcripts with unique first exons. Whatever ATG is actually used, the differences on protein level are restricted to the signal peptide which is post-transcriptionally cleaved
Post-translational modification: proteolytic modification (enzyme expression is driven by six different promoters giving rise to transcripts with unique first exons. Whatever ATG is actually used, the differences on protein level are restricted to the signal peptide which is post-transcriptionally cleaved)

Ishida, H.; Sato, N.; Hosogi, J.; Tanaka, H.; Kuwabara, T. Inactivation of recombinant human steroid sulfatase by KW-2581 (2008), J. Steroid Biochem. Mol. Biol., 108, 17-22.
Organisms: Homo sapiens
Protein: recombinant enzyme
Substrates and products: dehydroepiandrosterone 3-sulfate + H2O -> dehydroepiandrosterone + sulfate; estrone sulfate + H2O -> estrone + sulfate
Inhibitors (-): 667-coumate; KW-2581 (active site-directed irreversible steroidal inhibitor)
Ki: 0.000015 mM for 667-coumate (37°C); 0.000026 mM for KW-2581 (37°C)
IC50: 0.0000029 mM for 667-coumate (37°C); 0.000015 mM for KW-2581 (37°C)
KM: 0.00685 mM for Estrone sulfate (37°C); 0.00944 mM for dehydroepiandrosterone 3-sulfate (37°C)

Kriz L.; Bicikova, M.; Mohapl, M.; Hill, M.; Cerny, I.; Hampl, R. Steroid sulfatase and sulfuryl transferase activities in human brain tumors (2007), J. Steroid Biochem. Mol. Biol., 109, 31-39.
Organisms: Homo sapiens
Source tissue: astrocytoma cell; brain cancer cell (analysis of enzyme activity and sulfuryl trasnferase activity in the 55 most frequent human brain tumors); glioblastoma cell; meningioma cell; pituitary gland tumor cell
Application: medicine (analysis of enzyme activity and sulfuryl transferase activity in the 55 most frequent human brain tumors incuding glioblastomas, pituitatry adenomas, meningiomas, astrocytomas. Significant differences in enzyme activity among the investigated types of tumors, that do not depend on sex or age of subjects)

Niewiadomska, I.; Gniot-Szulzycka, J. Dehydroepiandrosterone sulphate sulphohydrolase from human placenta microsomes - properties of the purified enzyme (2006), J. Steroid Biochem. Mol. Biol., 99, 67-75.
Organisms: Homo sapiens
Protein: enzyme does not copurify with oestrone sulfate sulfohydrolase
Substrates and products: dehydroepiandrosterone 3-sulfate + H2O -> dehydroepiandrosterone + sulfate
Activators (+): glutathione (oxidized form, 5 mM, 187% of initial activity); L-beta-phenylalanine (5 mM, 169% of initial activity); L-cysteine (5 mM, 202% of initial activity); lithocholic acid (5 mM, 226% of initial activity)
Inhibitors (-): Ammonium molybdate (10 mM, 20% residual activity); calcium chloride (5 mM, 36% residual activity); dithiothreitol (5 mM, 45% residual activity); glutathione (reduced form, 5 mM, 23.5% residual activity); not inhibitory: phosphate, sulfate, sulfide; vanadium oxide(V) (50 mM, 51% residual activity); Zinc acetate (1.25 mM, 53% residual activity)
KM: 0.033 mM for dehydroepiandrosterone 3-sulfate
Specific activity: 1.52 µmol/min/mg
Localisation: microsome
Source tissue: placenta
Subunits: x * 62000, SDS-PAGE
Molecular weight: 62000 Da (x * 62000, SDS-PAGE); 74000 Da (gel filtration)
pH optimum: 8.4
pI: 8.7 (isoelectric focusing)
Thermal stability: 60 °C (5 min, 115% resiudal activity); 80 °C (5 min, 100% residual activity); 100 °C (5 min, 87% residual activity)
Purification: enzyme does not copurify with oestrone sulfate sulfohydrolase

Stanway, S.J.; Delavault, P.; Purohit, A.; Woo, L.W.; Thurieau, C.; Potter, B.V.; Reed, M.J. Steroid sulfatase: a new target for the endocrine therapy of breast cancer (2007), Oncologist, 12, 370-374.
Organisms: Homo sapiens
Protein: patients with estrogen-receptor positive metastatic breast cancer
Inhibitors (-): 6-oxo-7,8,9,10,11,12-hexahydro-6H-cycloocta[c]chromen-3-yl sulfamate (i.e. STW64, treatment of postmenopausal women with estrogen receptor-positive metastatic breast cancer. Inhibitor almost completely blocks enzyme activity in peripheral blood lymphocytes and tumor tissues, inhibition is associated with significant reductions in serum concentrations of androstenediol and estrogens. Serum androstenedione concentration also decreases by up to 86%)
Source tissue: breast cancer cell; lymphocyte (peripheral blood lymphocyte)
Application: medicine (treatment of postmenopausal women with estrogen receptor-positie metastatic breast cancer using inhibitor 6-oxo-7,8,9,10,11,12-hexahydro-6H-cycloocta[c]chromen-3-yl sulfamate, i.e. STW64. Inhibitor almost completely blocks enzyme activity in peripheral blood lymphocytes and tumor tissues, inhibition is associated with significant reductions in serum concentrations of androstenediol and estrogens. Serum androstenedione concentration also decreases by up to 86%. Of eight patients that completed therapy, five show evidence of stable disease for up to 7 months)

Day, J.M.; Purohit, A.; Tutill, H.J.; Foster, P.A.; Woo, L.W.; Potter, B.V.; Reed, M.J. The development of steroid sulfatase inhibitors for hormone-dependent cancer therapy (2009), Ann. N. Y. Acad. Sci., 1155, 80-87.
Organisms: Homo sapiens
Natural substrates and products: dehydroepiandrosterone sulfate + H2O -> dehydroepiandrosterone + sulfate (product: subsequent conversion to andgrogen testosterone or androstenediol, androgens stimulate growth of prostate cancer cells); estrone sulfate + H2O -> estrone + sulfate (product: subsequent conversion to biologically active estrogen estradiol, increased activity and expression of STS in hormone-dependent cancer cells, estradiol prerequisite for Ishikawa cell tumorgenesis in ovariectomized mouse model, estrogens are suggested as growth stimulators in prostate cancer cells as well)
Substrates and products: dehydroepiandrosterone sulfate + H2O -> dehydroepiandrosterone + sulfate (product: subsequent conversion to testosterone); estrone sulfate + H2O -> estrone + sulfate (product: subsequent conversion to estradiol)
Inhibitors (-): STX213 (phenol sulfamate pharmacophore, irreversible total inhibition from 10-1000 nM in Ishikawa cells, in vivo: upon administration of 1 mg/kg body mass/day reduced tumor growth over 28-day period in transplanted Ishikawa cells in MF-1 nude ovariectomized mice in the presence of estradiol sulfate (prerequisite for tumor cell development in ovariectomized mice), abolished liver STS activity, and reduced plasma estradiol levels); STX64 (synonym BN83495, phenol sulfamate pharmacophore, irreversible STS inhibition from 10-1000 nM in Ishikawa cells, irreversible inhibition in OVCAR-3 ovarian cancer cells and JEG-3 choriocarcionoma cells at 10µM, irreversible inhibition from 10-1000 nM in LNCaP prostate cancer cells, in vivo: upon administration of 1 mg/kg body mass/day reduced tumor growth over 28-day period in transplanted Ishikawa cells in MF-1 nude ovariectomized mice in the presence of estradiol sulfate (prerequisite for tumor cell development in ovariectomized mice), abolished liver STS activity, and reduced plasma estradiol levels)
Specific activity: STS activity in 86% of human endometrial cancer tissue, 26% in normal endometrial tissue in 26%, confirmed by immunohistochemistry, STS acitivity in MCF-7 breast cancer cells about 20 fmol/20 h/million cells, STS acitivity in Ishikawa endometrial cancer cells 39.4 fmol/20 h/million cells, STS acitivity in LNCaP prostate cancer cells 41.5 fmol/20 h/million cells, STS acitivity in OVCAR-3 ovarian cancer cells 127.4 fmol/20 h/million cells
Source tissue: HEK-293-EBNA cell (human embryonic kidney carcinoma cell line); Ishikawa cell (human endometrial adenocarcinoma cell culture, human Ishikawa cells transplanted into MF-1 ovariectomized naked mouse model); JEG-3 cell (choriocarcinoma cell line); LNCaP cell (human prostate cancer cells with mutated androgen receptor, as is typical for many human prostate tumors); MCF-7 cell (breast cancer cell line); OVCAR-3 cell (human ovarian cancer cell line)
Names used: steroid sulfatase; STS

Purohit, A.; Chander, S.K.; Woo, L.W.; Parsons, M.F.; Jhalli, R.; Potter, B.V.; Reed, M.J. Inhibition of steroid sulphatase activity via the percutaneous route: a new option for breast cancer therapy (2008), Anticancer Res., 28, 1517-1523.
Organisms: Mus musculus
Protein: athymic female MF-1 nude mice
Natural substrates and products: dehydroepiandrosterone sulfate + H2O -> dehydroepiandrosterone + sulfate (product: subsequent conversion to testosterone or aromatisation to estrone); estrone sulfate + H2O -> estrone + sulfate (product: subsequent conversion to estradiol)
Inhibitors (-): STS inhibitors were developed to treat breast cancer but could also used to treat endometriosis, polycystic ovarian disease, prostate cancer, and some androgen-dependent skin conditions, such as acne and hirsutism; STX289 (N,N-dimethyl 667 COUMATE, analogue of STX64, inhibition 24 h after oral application: 0.1 mg/kg inhibits liver STS by 45%, skin STS by about 39%, 1 and 10 mg/kg inhibit liver STS completely, skin STS almost completely, inhibition 24 h after topical application to neck skin: 0.1 mg/kg inhibits skin and liver STS by <50%, remote skin STS by about 10%, 1and 10 mg/kg inhibit skin STS by 98%, remote skin STS by about 80 and more than 90% respectively, and liver STS by more than 80 and close by 100% respectively); STX64 (synonym BN83495, inhibition 24 h after oral application: 0.1 mg/kg body mass inhibits liver STS by 79%, skin STS by about 59%, 1 and 10 mg/kg inhibitis liver STS activity completely, skin STS almost completely, inhibition 24 h after topical application to neck skin: 0.1 mg/kg inhibits skin STS by 95%, remote skin STS by about 33%, liver STS by 45%, 1 and 10 mg/kg inhibits skin STS by 99%, remote skin STS almost completely, and liver STS by about 90%)
Source tissue: liver; skin
Names used: steroid sulfatase; STS

Bojarova, P.; Williams, S.J. Aryl sulfamates are broad spectrum inactivators of sulfatases: effects on sulfatases from various sources (2009), Bioorg. Med. Chem. Lett., 19, 477-480.
Organisms: Haliotis sp., Helix pomatia, Patella vulgata
Protein: abalone entrails [Haliotis sp.]; keyhole limpet [Patella vulgata]
Substrates and products: 4-nitrophenyl sulfate + H2O -> 4-nitrophenol + sulfate [Helix pomatia, Patella vulgata, Haliotis sp.]
Inhibitors (-): 17-oxoestra-1,3,5(10)-trien-3-yl sulfamate [Haliotis sp., Helix pomatia, Patella vulgata]; 3-nitrophenyl sulfamate [Haliotis sp., Helix pomatia, Patella vulgata]; 6-oxo-6,7,8,9,10,11-hexahydrocyclohepta[c]chromen-3-yl sulfamate [Haliotis sp., Helix pomatia, Patella vulgata]; phosphate (abalone sulfatases is inhibited by phosphate buffer: 15% activity in 5 mM K2HPO4/KH2PO4, pH 7) [Haliotis sp.]; phosphate (limpet sulfatase is inhibited by phosphate buffer: 4% activity in 5 mM K2HPO4/KH2PO4, pH 7) [Patella vulgata]
Ki: 0.035 mM for 3-nitrophenyl sulfamate [Helix pomatia]; 0.98 mM for 3-nitrophenyl sulfamate [Patella vulgata]; 1.6 mM for 3-nitrophenyl sulfamate [Haliotis sp.]
KM: 2.03 mM for 4-nitrophenyl sulfate [Helix pomatia]; 10 mM for 4-nitrophenyl sulfate [Patella vulgata]; 10.2 mM for 4-nitrophenyl sulfate [Haliotis sp.]
Names used: estrone sulfatase [Helix pomatia, Patella vulgata, Haliotis sp.]

Fournier, D.; Poirier, D. Estradiol dimers as a new class of steroid sulfatase reversible inhibitors (2009), Bioorg. Med. Chem. Lett., 19, 693-696.
Organisms: Homo sapiens
Natural substrates and products: dehydroepiandrosterone sulfate + H2O -> dehydroepiandrosterone + sulfate (product: subsequent conversion to estradiol with 3beta-hydroxysteroid dehydrogenase, aromatase and 17beta-hydroxysteroid dehydrogenase); estrone sulfate + H2O -> estrone + sulfate (product: subsequent conversion to estradiol with 17beta-hydroxysteroid dehydrogenase)
Inhibitors (-): (17beta)-17-(4-tert-butylbenzyl)estra-1(10),2,4-triene-3,17-diol (estradiol phenolic reversible inhibitor as reference, possible additional breast cancer therapy, no inhibition at 0.01 microM, at 0.1 microM 39% inhibition, at 1 microM 62% inhibition); (17beta)-17-benzylestra-1(10),2,4-triene-3,17-diol (estradiol phenolic reversible inhibitor as reference, possible additional breast cancer therapy, no inhibition at 0.01 microM, at 0.1 microM 15% inhibition, at 1 microM 48% inhibition); (17beta,17'beta)-17,17'-(2E)-but-2-ene-1,4-diylbisestra-1(10),2,4-triene-3,17-diol (reversible non-competitive or mixed inhibition, estradiol dimer with C17-C17 bond, possible additional breast cancer therapy, no inhibition at 0.01 microM, at 0.1 microM 42% inhibition, at 1 microM 56% inhibition); (17beta,17'beta)-17,17'-butane-1,4-diylbisestra-1(10),2,4-triene-3,17-diol (reversible non-competitive or mixed inhibition, estradiol dimer with C17-C17 bond, possible additional breast cancer therapy, no inhibition at 0.01 microM, at 0.1 microM 30% inhibition, at 1 microM 54% inhibition)
Source tissue: HEK-293 cell (human embryonic kidney cells)
Names used: steroid sulfatase; STS